Pathway: L-histidine biosynthesis
Organism: Zygosaccharomyces rouxii (Yeast) (Saccharomyces rouxii)

Class: Amino-acid biosynthesis

Sub-pathway: L-histidine from 5-phospho-alpha-D-ribose 1-diphosphate
Step 6 of 9: Imidazoleglycerol-phosphate dehydratase, gene HIS3 (ZYRO0F10890g), UniProt Q9UVE1, EC 4.2.1.19
  D-erythro-1-(imidazol-4-yl)glycerol 3-phosphate = 3-(imidazol-4-yl)-2-oxopropyl phosphate + H2O [RHEA:11040]
